Complex: Chromosomal passenger complex
Organism: Mus musculus
Complex Portal accession: CPX-119
Assembly: Heterotetramer

Serine/threonine kinase complex which ensures chromosome bi-orientation on the mitotic spindle during metaphase by phosphorylating multiple kinetochore components. It destabilizes monopolar attachments by phosphorylating key proteins at the kinetophore. The chromosomal passenger complex (CPC) regulates chromosome segregation and cytokinesis. Disruption of any of its four members from the complex results in structural impairment and subsequent mislocalization of the CPC.

Properties: Survivin and borealin associate with N-terminal region of INCENP to form a tight three-helical bundle. C-terminal region of INCENP (IN-BOX) binds and activates Aurora B.

Gene Ontology: microtubule cytoskeleton (GO:0015630); microtubule binding (GO:0008017); protein serine/threonine kinase activity (GO:0004674); chromosome passenger complex (GO:0032133); centromeric DNA binding (GO:0019237); kinetochore binding (GO:0043515); mitotic cytokinesis (GO:0000281); mitotic cell cycle (GO:0000278); mitotic spindle organization (GO:0007052); mitotic spindle midzone assembly (GO:0051256); positive regulation of mitotic cell cycle spindle assembly checkpoint (GO:0090267); positive regulation of mitotic sister chromatid separation (GO:1901970); positive regulation of attachment of mitotic spindle microtubules to kinetochore (GO:1902425); positive regulation of mitotic cytokinesis (GO:1903490); positive regulation of protein phosphorylation (GO:0001934)

Components:
1. zinc(2+) (CHEBI:29105)
2. Aurkb (Aurora kinase B, UniProt O70126), 1 copy
3. Birc5 (Baculoviral IAP repeat-containing protein 5, UniProt O70201), 1 copy
4. Cdca8 (Borealin, UniProt Q8BHX3), 1 copy
5. Incenp (Inner centromere protein, UniProt Q9WU62), 1 copy

EC: 2.7.11.1
Evidence: biological system reconstruction evidence based on orthology evidence used in manual assertion (ECO:0005544)
References: PMID 23175282